# SETD7
Organism: Homo sapiens
Identifier: Q8WTS6
Protein name: Histone-lysine N-methyltransferase SETD7

Regulation collected from pathway and interaction resources:
AR (Androgen receptor) induces transcription of SETD7 [ExTRI, HTRIdb; PMID 21273441, 20610535]
FOXP3 (Forkhead box protein P3) regulates transcription of SETD7 [HTRIdb; PMID 20554955]
hsa-miR-21 targets the mRNA of SETD7 [ncRDeathDB; PMID 23247593]
hsa-miR-21* targets the mRNA of SETD7 [ncRDeathDB; PMID 23247593]
Binding partners, no direction known: E2F1 [BioGRID, HINT; PMID 22836579, 20603083, 21320024]; H3-4 [BioGRID, HINT, HPRD; PMID 21273441, 11779497, 11850410, 12372304, 12389038, 12514135, 12540855, 25042802]; RELA [BioGRID, HINT, IntAct; PMID 18650421, 19864627, 19262565, 21131967]; SERTAD1 [InnateDB, Lit-BM-17; PMID 21988832]; SIRT1 [DIP, IntAct; PMID 21245319]; TAF7 [DIP, HPRD; PMID 16415881]

Intercellular roles and location: intracellular, receptor